MNXR173580: UDP-glucuronate glucuronohydrolase

Reaction: UDP + H(+) + beta-D-glucuronate = UDP-alpha-D-glucuronate + H2O
Mass and charge balanced.
EC numbers: 2.4.1.17 (glucuronosyltransferase); 3.2.1.-

The same reaction in each source database:
- ModelSEED rxn15770 (UDP-glucuronate glucuronohydrolase; R08615): H2O + UDPglucuronate = UDP + beta-D-Glucuronic acid
